Pathway figure: Association between FDFT1 and cell death
Paper: Roles of Farnesyl-Diphosphate Farnesyltransferase 1 in Tumour and Tumour Microenvironments. Nguyen Thi Ha, et al. Cells. 2020 Nov;9(11):2352. PMC7693003, Figure 4

Caption: The association between FDFT1 and cell death. FDFT1 is directly or indirectly associated with apoptotic signals. FDFT1 could directly activate NF-KB pathways or activate AKT through cholesterol synthesis. Activated NF-KB increases anti-apoptotic proteins, such as Bcl-xL, Bcl-2, and Bax and decreases pro-apoptotic proteins such as caspase-3, thereby blocking apoptosis signalling. In cancer cells with deficient squalene epoxidase, high expression of FDFT1 increased intracellular squalene levels, which protects the cell membrane from lipid peroxidation by ROS and further prevents the cell from entering the ferroptosis pathway. Furthermore, FDFT1 inhibition upregulates endogenous geranylgeranoic acid (GGA) content, which has been demonstrated to cause incomplete autophagy, and a decrease in cholesterol level also activates autophagy.
